Organisms with evidence: Zea mays, Glycine max, Arabidopsis thaliana, Populus trichocarpa x Populus deltoides, Synechocystis, Zea mays
Source: PlantCyc 17.0

Reaction steps:
1. L-aspartate + ATP => L-aspartyl-4-phosphate + ADP (EC 2.7.2.4)
   enzyme: aspartate kinase [Arabidopsis thaliana], encoded by AT3G02020; evidence: PMID 12602885. Note: Aspartate kinase (AK) is a key enzyme in the biosynthsis of aspartate family amino acids such as lysine, threonine, isoleucine, and methionine. In plants, two types of AK are known: one is sensitive to feedback inhibition by threonine and carries both AK and homoserine dehydrogenase (HSD) activities catalyzing the first and third step of threonine biosynthesis. The other one is monofunctional, sensitive to lysine and synergistically S-adenosylmethionine, and has only AK activity. In Arabidopsis, there are two bifunctional AK/HSD genes and three reported monofunctional AK genes.
   enzyme: aspartate kinase [Arabidopsis thaliana], encoded by AK-HSDH2 (AT4G19710); evidence: PMID 16216875. Note: The Arabidopsis gene AK-HSDH2 was overexpressed in E. coli, purified to homogeneity, and characterized. The enzyme was shown to be bifunctional and to have both aspartate kinase and homoserine dehydrogenase activities.
   enzyme: aspartate kinase [Arabidopsis thaliana], encoded by AK-HSDH1 (AT1G31230); evidence: PMID 16216875. Note: The Arabidopsis gene AK-HSDH1 was overexpressed in E. coli, purified to homogeneity, and characterized. The enzyme was shown to be bifunctional and to have both aspartate kinase and homoserine dehydrogenase activities.
2. L-aspartyl-4-phosphate + NADPH + H+ <=> L-aspartate 4-semialdehyde + phosphate + NADP+ (EC 1.2.1.11)
   enzyme: aspartate semialdehyde dehydrogenase [Arabidopsis thaliana], gene not recorded; evidence: PMID 11812229. Note: Aspartate semialdehyde dehydrogenase (ASDH) produces the branch point intermediate between the lysine and threonine/methionine pathways.
3. pyruvate + L-aspartate 4-semialdehyde => (2S,4S)-4-hydroxy-2,3,4,5-tetrahydrodipicolinate + H2O + H+ (EC 4.3.3.7)
   enzyme: dihydrodipicolinate synthase [Glycine max], encoded by DapA (GM-DAPA); inhibited by L-lysine (competitive); located in plastid; evidence: PMID 8000011, 8700867, 9106516. Note: Dihydrodipicolinate synthase (DS) catalyzing the first committed, and rate-limiting step in lysine biosynthesis. Plant DS is feedback inhibited by lysine. Whereas, E. coli DS is much less sensitive to lysine inhibition. Comparing to the E. coli DS which is 50% inhibited by 400 uM lysine, the soybean DS is 50% inhibited by 35 uM lysine. Mutant plants, with less sensitivity to lysine feedback inhibition and thus accumulated higher level of free lysine, were isolated from several plant species including maize and soybean. The mutants were shown carry point mutations of the DapA gene [PMID 8700867, 9106516].
   enzyme: dihydrodipicolinate synthase [Arabidopsis thaliana], encoded by AT3G60880; evidence: PMID 10758475. Note: There is evidence that this enzyme has activity when the apoprotein is expressed in E.coli. It is sensitive to lysine inhibition, but the substitution of an arginine for an important tryptophan makes the enzyme insensitive to lysline-mediated inhibition.
   enzyme: dihydrodipicolinate synthase [Arabidopsis thaliana], encoded by AT2G45440; evidence: PMID 11069709. Note: Plants that have a mutation in this gene generate lower levels of lysine and accumulate higher levels of its precursor aspartate.
4. (2S,4S)-4-hydroxy-2,3,4,5-tetrahydrodipicolinate + NAD(P)H + H+ => (S)-2,3,4,5-tetrahydrodipicolinate + NAD(P)+ + H2O (EC 1.17.1.8)
   no enzyme is linked to this step in the database
5. (S)-2,3,4,5-tetrahydrodipicolinate + L-glutamate + H2O + H+ <=> L,L-diaminopimelate + 2-oxoglutarate (EC 2.6.1.83)
   enzyme: L,L-diaminopimelate aminotransferase [Arabidopsis thaliana], encoded by AT4G33680
6. L,L-diaminopimelate <=> meso-diaminopimelate (EC 5.1.1.7)
   enzyme: diaminopimelate epimerase [Zea mays], gene not recorded. Note: The partially purified maize enzyme was shown catalyzing the reversible interconversion of L,L and meso-diaminopimelate. The equilibrium favors the formation of meso-diaminopimelate.
   enzyme: diaminopimelate epimerase [Arabidopsis thaliana], encoded by AT3G53580
7. meso-diaminopimelate + H+ => L-lysine + CO2 (EC 4.1.1.20)
   enzyme: diaminopimelate decarboxylase [Arabidopsis thaliana], encoded by AT3G14390, AT5G11880; evidence: PMID 15652176. Note: Diaminopimelate decarboxylase activity was detected from plants in the 60's. The gene(s) encoding the enzyme has only been recently identified. Arabidopsis contains two diaminopimelate decarboxylase genes, both were able to functionally complement the E. coli lysA mutant.

Genes (10): AT3G02020, AK-HSDH2, AK-HSDH1, DapA, AT3G60880, AT2G45440, AT4G33680, AT3G53580, AT3G14390, AT5G11880

Pathway name: L-lysine biosynthesis VI

Identifier: PWY-5097
Pathway class: L-lysine Biosynthesis
Part of: superpathway of L-lysine, L-threonine and L-methionine biosynthesis II
Expected taxonomic range: Methanobacteria; Chlamydiae/Verrucomicrobia group; Cyanobacteriota; Magnoliopsida
References: PMID 15652176, 16361515, 8000011, 7948877, 1906065

Summary:
Lysine biosynthesis in plants was thought to be identical to the prokaryotic DAP (diaminopimelate) pathway that uses N-succinylated intermediates [PMID 15652176] (See L-lysine biosynthesis I in MetaCyc). However the Arabidopsis genome does not contain a tetrahydrodipicolinate succinylase homolog catalyzing reaction EC 2.3.1.117. Further more, the Arabidopsis homologs of N-succinyldiaminopimelate-aminotransferase and N-succinyl-L-diaminopimelate desuccinylase, catalyzing the consequent steps 2.6.1.17 and 3.5.1.18, respectively, are not likely to function in lysine biosynthesis[PMID 15652176]. It suggested that plants may synthesize lysine via an enzyme that by pass the three reactions by directly converting tetrahydrodipicolinate to L,L-diaminopimelate. An recent article by Hudson and colleagues [PMID 16361515] indeed demonstrated that Arabidopsis has an functional L,L-diaminopimelate aminotransferase that fulfills the catalytic activity. In addition, this enzymatic activity was detected in several other plant species including soybean, spinach, and moss (P. patens) [PMID 16361515]. The Arabidopsis enzyme catalyzes a reversible reaction. Although the forward reaction towards lysine biosynthesis is unfavorable, the enzyme was shown to be involved in lysine biosynthesis under physiological conditions by functional complementation of the E.coli lysine biosynthesis double mutant of dapD and dapE. The first committed enzyme of lysine biosynthesis, dihydrodipicolinate synthase, is feedback regulated by lysine[PMID 8000011]. Its catalyzed reaction is the rate-limiting step for lysine biosynthesis. L,L-diaminopimelate aminotransferase may impose another regulation point of lysine biosynthesis. Using maize cultured embryo cells, it was shown that the overall rate of lysine synthesis is in the same range of the forward reaction catalyzed by L,L-diaminopimelate aminotransferase [PMID 16361515]. Lysine biosynthesis occurs within chloroplasts. No evidence exists for extra plastidic location of the pathway [PMID 15652176]. General Background Several pathways have been recognized in bacteria, most algae, fungi and higher plants for the biosynthesis of lysine. They are divided into two groups - the diaminopimelate (DAP) pathways, and the L-2-aminoadipate (AAA) pathways. In the pathways that belong to the DAP group, lysine is produced from aspartate (along with methionine, threonine and isoleucine). All of these pathways share the upper segments, which include the four steps required for conversion of L-aspartate to (S)-2,3,4,5-tetrahydrodipicolinate. They also share the last step, which is the conversion of the intermediate meso-diaminopimelate (D,L-DAP, or meso-DAP) to lysine. However, these pathways differ in the routes leading from (S)-2,3,4,5-tetrahydrodipicolinate to meso-diaminopimelate. The four variations include: (I) the succinylase variant (see L-lysine biosynthesis I), which involves succinylated intermediates. In this route (S)-2,3,4,5-tetrahydrodipicolinate is coverted to meso-diaminopimelate in four enzymatic steps. (II) the acetylase variant (see L-lysine biosynthesis II), which involves acetylated intermediates. This route also involves four enzymatic steps for the conversion of (S)-2,3,4,5-tetrahydrodipicolinate to meso-diaminopimelate. (III) the dehydrogenase variant (see L-lysine biosynthesis III), in which (S)-2,3,4,5-tetrahydrodipicolinate is converted to meso-diaminopimelate in a single enzymatic step. (IV) the diaminopimelate-aminotransferase variant (see L-lysine biosynthesis VI), in which (S)-2,3,4,5-tetrahydrodipicolinate is converted to meso-diaminopimelate in two steps. (VI) the L,L-diaminopimelate aminotransferase variant (this pathway), in which (S)-2,3,4,5-tetrahydrodipicolinate is converted to L,L-diaminopimelate in a single step. In addition to lysine, the pathways in this group also produce meso-DAP, which is an important metabolite on its own (for example, as a constituent of bacterial cell wall peptidoglycan). The two other pathways belong to the L-2-aminoadipate group. They are found in organisms that have no requirement for meso-DAP, as it is not a component of their cell walls. These pathways also share the first segments, leading to the synthesis of the intermediate α-aminoadipate. However, in yeast and fungi, as well as Euglena, the pathway continues with the key enzyme α-aminoadipate reductase, leading to the intermediate saccharopine (see L-lysine biosynthesis IV), while in prokaryotes the pathway continues in a path similar to bacterial arginine biosynthesis (see L-lysine biosynthesis V). Most of the bacteria which have been investigated in detail appear to utilize only one of these pathways [PMID 1906065]. A few exceptions include Paenibacillus macerans, in which variants (II) and (III) seem to coexist, and Corynebacterium glutamicum, in which variant (I) and (III) coexist [PMID 1906065]. Lysine is one of the 10 essential amino acids that mammals are unable to synthesize, and must therefore acquire in their diets.
